Reaction: acetyl-CoA + 18-CoA-18-oxo-dinorleukotriene B4 = CoA + 18,20-dioxo-20-CoA-leukotriene B4
Mass and charge balanced.

The same reaction in each source database:
- BiGG: Acetyl-CoA + 18-CoA-18-oxo-dinorleukotriene B4 = Coenzyme A + 18,20-dioxo-20-CoA-leukotriene B4

Names: RE3559

Source identifiers: BiGG RE3559M, BiGG RE3559X
MetaNetX MNXR103962
